Curated chemical-gene interactions, Comparative Toxicogenomics Database
Organism: Mus musculus

Effects on cell and tissue processes:
- the compound results in decreased calcium channel activity, in Neurons, Cell Line, Tumor (PMID 30114691)

Compound: (2-Chlorophenyl)(diphenyl)acetonitrile (MeSH C478958)
